GSDMD
Organism: Homo sapiens
Identifier: P57764
Protein name: Gasdermin-D

Regulation collected from pathway and interaction resources:
- CASP1 (Caspase-1) activates GSDMD [HINT, KEGG; PMID 32109412, 34296442]
- CASP4 (Caspase-4) activates GSDMD [HINT, KEGG, SIGNOR; PMID 26375003, 32109412]
- CASP1 complex activates GSDMD [SIGNOR; PMID 26375003]
- CASP5 (Caspase-5) activates GSDMD [KEGG, SIGNOR; PMID 26375003]
- Signalling regulators without a cited paper, each activates GSDMD: CES2 [KEGG]
- hsa-miR-22-5p targets the mRNA of GSDMD [miRTarBase; PMID 32307887]
- Cleavage at Asp275 by CASP4 [SIGNOR; PMID 26375003]; CASP1 [SIGNOR; PMID 26375003]; CASP5 [SIGNOR; PMID 26375003]
- Binding partners, no direction known: KCTD6 [HuRI, IntAct; PMID 25416956, 31515488, 32296183]

Intercellular roles and location: ecm, extracellular, intracellular, secreted, transmembrane